geraniol 8-hydroxylase
KEGG ortholog K15099
Symbol: CYP76B6, G10H
EC: 1.14.14.83

[Reactions catalysed]
Geraniol + [Reduced NADPH---hemoprotein reductase] + Oxygen <=> (6E)-8-Hydroxygeraniol + [Oxidized NADPH---hemoprotein reductase] + H2O (R08785)

[Pathways]
Monoterpenoid biosynthesis (map00902)
Metabolic pathways (map01100)
Biosynthesis of secondary metabolites (map01110)

[Functional classification]
KEGG Orthology (KO) > Brite Hierarchies > Protein families: metabolism > Cytochrome P450
Enzymes > 1. Oxidoreductases > 1.14  Acting on paired donors, with incorporation or reduction of molecular oxygen > 1.14.14  With reduced flavin or flavoprotein as one donor, and incorporation of one atom of oxygen into the other donor > 1.14.14.83  geraniol 8-hydroxylase
Cytochrome P450 > Cytochrome P450, plant type > CYP76 family

[References]
Collu G et al. Geraniol 10-hydroxylase, a cytochrome P450 enzyme involved in terpenoid indole alkaloid biosynthesis. FEBS Lett 508:215-20 (2001) PMID:11718718 [CYP76B6]
Wang J et al. Cloning and functional analysis of geraniol 10-hydroxylase, a cytochrome P450 from Swertia mussotii Franch. Biosci Biotechnol Biochem 74:1583-90 (2010) PMID:20699579 [CYP76B10]
